Apolipoprotein B mRNA editing enzyme catalytic subunits
Organism: Homo sapiens
Source: HGNC, mainclass

Members (11):
1. AICDA, APOBEC1, APOBEC2, APOBEC3A, APOBEC3B, APOBEC3C, APOBEC3D, APOBEC3F, APOBEC3G, APOBEC3H, APOBEC4